LIM homeobox transcription factor 1
KEGG ortholog K09371
Symbol: LMX1

Diseases
* Nail-patella syndrome (H00464)
* Deafness, autosomal dominant (H00604)
* Focal segmental glomerulosclerosis (H00626)

Functional classification
* KEGG Orthology (KO) > Brite Hierarchies > Protein families: genetic information processing > Transcription factors
* Transcription factors > Eukaryotic type > Helix-turn-helix > Homeo domain LIM

Genes in model organisms
* Homo sapiens (human): LMX1A, LMX1B
* Mus musculus (house mouse): Lmx1a, Lmx1b
* Drosophila melanogaster (fruit fly): Lmx1a, CG4328
* Caenorhabditis elegans (nematode): lim-6
* Rattus norvegicus (rat): Lmx1b, Lmx1a
* Danio rerio (zebrafish): lmx1al, lmx1bb, lmx1ba, lmx1a

References
* Yan CH et al. Lmx1a and lmx1b function cooperatively to regulate proliferation, specification, and differentiation of midbrain dopaminergic progenitors. J Neurosci 31:12413-25 (2011) doi:10.1523/JNEUROSCI.1077-11.2011
